Data on one enzyme class from the literature (BRENDA) (part 3 of 22)
Reaction: raffinose + H2O = beta-D-fructofuranose + 6-O alpha-D-galactopyranosyl-alpha-D-glucopyranose

Reaction and mechanism:
- raffinose + H2O = beta-D-fructofuranose + 6-O alpha-D-galactopyranosyl-alpha-D-glucopyranose (double-displacement reaction mechanism, cleavage of beta-fructopyranosidic linkages involving a nucleophilic aspartate and a catalytic glutamic acid acting as general acid/base, structure of the active site substrate binding pocket possessing three binding subsites); Thermotoga maritima [Alberto 2006]
- raffinose + H2O = beta-D-fructofuranose + 6-O alpha-D-galactopyranosyl-alpha-D-glucopyranose (the enzyme reaction mechanism with retention of the anomeric configuration at the site of cleavage, active site structure); Thermotoga maritima [Alberto 2004]
- raffinose + H2O = beta-D-fructofuranose + 6-O alpha-D-galactopyranosyl-alpha-D-glucopyranose (the enzyme shows also transfructosylation activity with cellobiose or cellotriose as acceptor and sucrose as donor, mechanism); Arthrobacter globiformis [Win 2004]

Natural substrates and products:
- Lys e 2 is able to trigger histamine release from passively sensitized basophils of patients with IgE to carbohydrate determinants; Solanum lycopersicum [Westphal 2003]
- acid invertase activity is very high in immature roots, but rapidly decreases before sucrose is stored and is hardly detectable in mature roots; Beta vulgaris [Masuda 1987]
- acid invertases play a key role in sugar metabolism; Vitis labrusca x Vitis vinifera [Pan 2005b]
- alkaline invertase activity appears when the root begins to develop and simultaneously to synthesize sucrose - activity of enzyme form I is high during sucrose accumulation and the enzyme rapidly decreases when sucrose reaches a constant level, while the level of enzyme II activity is approximately constant; Beta vulgaris [Masuda 1987]
- cell wall and vacuole invertases are important metabolic enzymes, but also key players during wound and pathogen defense reactions and in several developmental transitions, post-translational regulation mechanisms, overview; Zea mays, Nicotiana tabacum, Glycine max, Arabidopsis thaliana, Solanum lycopersicum, Ipomoea batatas, Citrus unshiu [Rausch 2004]
- cell-wall invertase isozymes CIN1-9 play an important role in carbon allocation to developing organs, and respond to rapidly to water deficit in antheres and and peduncles and through a reduction in sink strength help to coordinate a delay in anthesis and heading, their expression is affected by water and temperature stress, overview; Oryza sativa [Ji 2005]
- constitutive enzyme; Trametes sanguinea [Quiroga 1995]
- enzyme is induced in presence of sucrose and suppressed in presence of glucose or maltose; Clostridium perfringens [Ishimoto 1997]
- function in seed development; Oryza sativa [Wang 2008]
- function of cell wall-bound invertase activity during pathogen infection, the Lin8-mutant lines 33 and 57 do not increase activity in response to Xanthomonas campestris pv vesicatoria infection, line 50 only slightly, and all mutant lines show symptoms delayed, expression of senescent-associated genes is decreased, mutants have about 50% lower starch content due to 2-fold increased sucrose export, and show a tendency for increased fructose content; Solanum lycopersicum [Kocal 2008]
- in vivo substrate specificity of the wild-type and the derepressed mutant strains, overview; Aspergillus niger [Rajoka 2005]
- not repressed by presence of glucose in the medium; Corynebacterium murisepticum [Nadkarni 1993]
- post-translational regulation of isozyme CWI involving inhibitor CIF; Daucus carota, Oxybasis rubra [Rausch 2004]
- the cell wall-bound isozyme Cin1 shows cytokinin-like function in leaf senescence, overview, the isozymes have different functions, e.g. the vacuolar isozyme is responsible for control of sugar composition in fruits and storage organs, for osmoregulation and cell enlargement, and response to drought stress, hypoxia, wounding, and gravitropism, the extracellular isozyme is involved in sucrose partitioning, and response to wounding and pathogen infection, several regulation mechanisms, overview; Oxybasis rubra [Roitsch 2004]
- the enzyme is an important in carbohydrate metabolism, it is regulated by abiotic stress, the phytohormone abscisic acid, glucose, and may as well depend on the circadian rhythm in leaves, overview; Zea mays [Trouverie 2004]
- the isozymes have different functions, e.g. the vacuolar isozyme is responsible for control of sugar composition in fruits and storage organs, for osmoregulation and cell enlargement, and response to drought stress, hypoxia, wounding, and gravitropism, the extracellular isozyme is involved in sucrose partitioning, and response to wounding and pathogen infection, several regulation mechanisms, overview; Zea mays, Nicotiana tabacum, Solanum lycopersicum [Roitsch 2004]
- the isozymes have different functions, e.g. the vacuolar isozyme is responsible for control of sugar composition in fruits and storage organs, for osmoregulation and cell enlargement, and response to drought stress, hypoxia, wounding, and gravitropism, the extracellular isozyme is involved in sucrose partitioning, and response to wounding and pathogen infection, several regulation mechanisms, overview, the cell wall-bound isozyme is involved in establishing a higher sink strength in young seeds at the site of assimilate unloading into the apoplast; Vicia faba [Roitsch 2004]
- the isozymes have different functions, e.g. the vacuolar isozyme is responsible for control of sugar composition in fruits and storage organs, for osmoregulation and cell enlargement, and response to drought stress, hypoxia, wounding, and gravitropism, the extracellular isozyme is involved in sucrose partitioning, and response to wounding and pathogen infection, several regulation mechanisms, overview, the cell wall-bound isozyme is involved in nucellar projection in the endospermal transfer cell layer; Hordeum vulgare [Roitsch 2004]
- the isozymes play important roles in plant development, enzyme regulation, overview; Solanum tuberosum, Oryza sativa, Carica papaya, Oxybasis rubra, Solanum pimpinellifolium, Solanum lycopersicum, Zea mays, Pisum sativum [Fotopoulos 2005]
- the isozymes play important roles in plant development, enzyme regulation, overview, the cell wall-bound isozyme responses to pathogen attack and wounding; Arabidopsis thaliana, Daucus carota, Nicotiana tabacum [Fotopoulos 2005]
- inulin + H2O -> D-fructose + D-glucose + fructooligosaccharides (product: product ratio of 10.3:1); Saccharomyces cerevisiae [Wang 2013a]
- raffinose + H2O => D-fructose + melibiose; Malus domestica [Pan 2005a]
- sucrose + H2O -> alpha-D-glucose + D-fructose; Phlebotomus papatasi [Jacobson 2007]
- sucrose + H2O -> beta-D-fructose + alpha-D-glucose; Elsholtzia haichowensis [Xu 2015]
- sucrose + H2O -> beta-D-fructose + alpha-D-glucose (Sac A alone is unable to allow growth on sucrose. A mutant strain, ZM4S, not able to grow on sucrose lacks the two sucrases SacB and SacC, but SacA is present in the intracellular form); Zymomonas mobilis [Ait-Abdelkader 2000]
- sucrose + H2O -> beta-D-fructose + alpha-D-glucose (the enzyme plays a key role in primary metabolism and plant development); Nostoc sp. PCC 7120 = FACHB-418 [Xie 2016]
- sucrose + H2O -> D-fructose + D-glucose; Helianthus tuberosus, Cyberlindnera jadinii, Ricinus communis, Solanum lycopersicum, Solanum tuberosum, Gossypium hirsutum, Metarhizium robertsii, Metarhizium robertsii ARSEF 2575 [Szarka 2008, Gangadhara 2008, Millan-Canongo 2014, Li 2012, McKenzie 2013, Wang 2012, Liao 2013]
- sucrose + H2O -> D-glucose + D-fructose; Schizosaccharomyces pombe, Thermotoga maritima, Thermotoga maritima MSB8 / DSM 3109 / ATCC 43589, Solanum tuberosum, Arabidopsis thaliana, Daucus carota, Oryza sativa, Carica papaya, Oxybasis rubra, Solanum pimpinellifolium, Solanum lycopersicum, Zea mays, Nicotiana tabacum, Pisum sativum, Vitis labrusca x Vitis vinifera, Vicia faba, Saccharomyces cerevisiae, Hordeum vulgare, Aspergillus niger [Kig 2005, Alberto 2004, Fotopoulos 2005, Pan 2005b, von Schweinichen 2005, Ji 2005, Roitsch 2004, Rajoka 2005]
- sucrose + H2O -> D-glucose + D-fructose (high activity on sugar cane bagasse, soybean waste, and wheat bran, saccharification levels are 93.69, 57.67, and 55.24, respectively); Portulaca oleracea [Abdou 2004]
- sucrose + H2O -> fructose + D-glucose; Solanum lycopersicum [Li 2012]
- sucrose + H2O => D-glucose + D-fructose; Allium cepa, Malus domestica [Benkeblia 2004, Pan 2005a]
- sucrose + H2O; comment, then products: involved in root cell development and reproductivity in rice D-fructose + D-glucose; Oryza sativa [Jia 2008]
- sucrose -> beta-D-fructose + alpha-D-glucose (soluble AI activity in mungbean hypocotyl is regulated by multiple distinct mechanisms. Rapid down-regulation of soluble acid invertase and the Vr-AI1 transcript level. The speed of down-regulation is markedly reduced in the presence of sucrose, indole-3-acetic acid and light, respectively); Vigna radiata [Yun 2002]

Substrates and products:
- activity with cellobiose, maltose, lactose, and inulin, by isozyme lbbetafruct2; Ipomoea batatas [Wang 2005]
- activity with cellobiose, maltose, lactose, and inulin, by isozyme lbbetafruct3; Ipomoea batatas [Wang 2005]
- at high substrate concentrations, 1 M, transferase activity, transferring the beta-D-fructofuranosyl residue to primary alcohols such as methanol, ethanol and n-propanol, extracellular enzyme; Saccharomyces cerevisiae [Goldstein 1975]
- both isozymes IT I and IT II show no activity with maltose; Phyllostachys edulis [Liu 2006]
- does not use inulin and levan as substrates; Aspergillus niger [Goosen 2007]
- enzyme does not show transfructosylating activity. No substrate: inulin; uncultured bacterium [Du 2010]
- high regiospecificity to transfer the fructosyl moiety for the 1-OH group of terminal fructofuranosides; Aspergillus niger [Hirayama 1989]
- intracellular invertase 2 and invertase 1 do not hydrolyze inulin; Aspergillus terreus, Aspergillus terreus CCT 4083 [de Almeida 2018a, de Almeida 2018b]
- inulin and levan are not hydrolyzed; Eremothecium gossypii, Eremothecium gossypii ATCC 10895 [Aguiar 2014]
- no activity with maltose, lactose, turanose, leucrose, and palatinose; Schwanniomyces occidentalis [Alvaro-Benito 2007]
- no activity with maltose, starch, and trehalose; Aspergillus terreus [Giraldo 2014]
- no activity with melezitose, raffinose is a poor substrate; Bifidobacterium animalis subsp. lactis [Janer 2004]
- no hydrolysis of lactose and maltose; Cyberlindnera jadinii [Belcarz 2002a]
- no hydrolysis of lactose, maltose, trehalose, melizitose and melibiose; Pyrus pyrifolia [Hashizume 2003]
- no hydrolysis of maltose, cellobiose and lactose; Aspergillus ochraceus, Aspergillus ochraceus TS [Ghosh 2001]
- no hydrolysis when using 4-nitrophenyl-alpha-D-glucopyranose as substrate; Leishmania major [Belaz 2015]
- no substrate: stachyose, melizitose; Lacticaseibacillus paracasei [Martel 2010]
- no substrate: trehalose; Pisum sativum [Kim 2011]
- no sucrose:sucrose fructosyltransferase activity; Lilium longiflorum [Miller 1994]
- no transfructosylation reraction at 1 M sucrose; Rhodotorula glutinis [Rubio 2002]
- specific to the beta-1,2 linkage between glucose and fructose; Aspergillus japonicus, Aspergillus japonicus TIT-KJ1 [Duan 1993]
- substrate specificity of isozymes SAI and CWI, no activity with stachyose of isozymes SAI and CWI; Malus domestica [Pan 2005a]
- substrate specificity, overview; Aspergillus niger [Rajoka 2005]
- the enzyme shows also transfructosylation activity with cellobiose or cellotriose as acceptor and sucrose as donor, mechanism, overview; Arthrobacter globiformis, Arthrobacter globiformis IFO 3062 [Win 2004]
- vacuolar invertases from Cu-tolerant and non-tolerant populations of Elsholtzia haichowensis have similar enzyme properties, and the enzyme protein divergences contribute little to the varied vacuolar invertase activities between the contrasting populations; Elsholtzia haichowensis [Xu 2015]
- 1-kestose + H2O -> ?; Aspergillus japonicus, Aspergillus japonicus TIT-KJ1, Aureobasidium pullulans, Schwanniomyces occidentalis, Aspergillus japonicus JN19, Saccharomyces cerevisiae [Duan 1993, Yoshikawa 2007, Alvaro-Benito 2007, Wang 2006, Sainz-Polo 2013]
- 1-kestose + H2O -> D-fructose + ?; Aspergillus niger, Bifidobacterium adolescentis, Bifidobacterium adolescentis G1, Lacticaseibacillus paracasei, uncultured bacterium [Goosen 2007, Omori 2010, Martel 2010, Du 2010]
- 1-kestose + H2O -> D-fructose + ? (5.6% compared to the activity with sucrose); Leishmania major [Belaz 2015]
- 1-kestose + H2O -> D-fructose + D-glucose + sucrose; uncultured bacterium [Du 2013]
- 2 sucrose -> 1-kestose + glucose (fructosyltransferase activity at high sucrose concentrations); Hordeum vulgare [Obenland 1993]
- alpha-D-glucopyranosyl-(1,2)-beta-D-fructofuranose + H2O -> D-glucose + D-fructose (sucrose); Pteris deflexa, Zymomonas mobilis [Sayago 2008, Chaouachi 2008]
- alpha-D-glucopyranosyl-(1,2)-beta-D-fructofuranose + H2O -> D-glucose + D-fructose (sucrose, 0.2 M sodium acetate buffer, pH 4.9, 37°C); Solanum lycopersicum [Reca 2008]
- alpha-D-glucopyranosyl-(1,2)-beta-D-fructofuranose + H2O -> D-glucose + D-fructose + ? (sucrose, also used to measure transfructosylating activity at high substrate concentration, 0.2 M sodium acetate buffer, pH 5.6, 50°C; product: products are mainly glucose and fructose, but also neokestose, 1-kestose, and nystose are built); Phaffia rhodozyma [Linde 2009]
- alpha-D-glucopyranosyl-(1,2)-beta-D-fructofuranosyl-(1,2)-beta-D-fructofuranose + H2O -> D-glucose + ? (1-kestose, about 25% activity compared to sucrose, 0.2 M sodium acetate buffer, pH 5.6, 50°C); Phaffia rhodozyma [Linde 2009]
- alpha-D-glucopyranosyl-(1,2)-beta-D-fructofuranosyl-(1,2)-beta-D-fructofuranosyl-(1-2)-beta-D-fructofuranose + H2O -> D-glucose + ? (nystose, about 4% activity compared to sucrose, 0.2 M sodium acetate buffer, pH 5.6, 50°C); Phaffia rhodozyma [Linde 2009]
- alpha-D-glucopyranosyl-(1,6)-D-fructofuranose + H2O -> alpha-D-glucopyranose + D-fructofuranose (palatinose, about 2% activity compared to sucrose, 0.2 M sodium acetate buffer, pH 5.6, 50°C); Phaffia rhodozyma [Linde 2009]
- alpha-D-glucopyranosyl-(1-2)-beta-D-fructofuranose -> glucose (sucrose in 50 mM sodium acetate buffer, pH 5.5, 30 degrees Celsius); Zymomonas mobilis [Vallejo-Becerra 2008]
- beta-methyl fructoside + H2O -> ?; Carica papaya [Lopez 1988]
- cellobiose + H2O -> ?; Aspergillus terreus [Giraldo 2014]
- chicory inulin + H2O -> D-fructose + D-glucose; Saccharomyces cerevisiae [Wang 2013a]
- fructooligosaccharide + H2O -> D-fructose + ?; Bifidobacterium longum subsp. infantis [Warchol 2002]
- fructosylnystose + H2O -> D-fructose + ?; Bifidobacterium adolescentis [Omori 2010]
- grass juice + H2O -> ? (hydrolysis of polyfructose moieties in agriculturally-sourced grass juice with recombinant truncated cytosolic enzyme results in the release of more than 13 mg/ml more bioavailable fructose than is measured in untreated grass juice. Bioethanol yields from fermentation experiments with Brewer's yeast and grass juice plus enzymeaere more than 25% higher than those achieved using untreated grass juice feedstock); Lacticaseibacillus paracasei [Martel 2010]
- inulin + H2O -> ? (lowest activity); Saccharomyces cerevisiae [Sainz-Polo 2013]
- inulin + H2O -> ? (worst substrate); Aspergillus terreus [Giraldo 2014]
- inulin + H2O -> beta-D-fructose + ?; Saccharomyces cerevisiae, Saccharomyces cerevisiae ATCC 204508, Bifidobacterium longum subsp. infantis, Bifidobacterium longum subsp. infantis ATCC 15697 [Sun 2016, Lincoln 2017]
- inulin + H2O -> beta-D-fructose + ? (1.8% of the activity with sucrose, isoenzyme AIV I and AIV II); Zymomonas mobilis [Ait-Abdelkader 2000]
- inulin + H2O -> D-fructose + ?; Thermotoga maritima, Aspergillus ochraceus, Bifidobacterium adolescentis, Bifidobacterium adolescentis G1, Thermotoga neapolitana, Schwanniomyces occidentalis, Lacticaseibacillus paracasei, uncultured bacterium [Alberto 2006, Guimaraes 2007, Omori 2010, Dipasquale 2009, Alvaro-Benito 2010, Martel 2010, Du 2013]
- inulin + H2O -> D-fructose + D-glucose + fructooligosaccharides (10.9% compared to the activity with sucrose); Leishmania major [Belaz 2015]
- inulin + H2O -> fructose + ?; Cladosporium cladosporioides, Athelia rolfsii, Trametes sanguinea, Thermotoga maritima, Thermotoga maritima MSB8 / DSM 3109 / ATCC 43589 [Ferreira 1991, Sato 1976, Quiroga 1995, Liebl 1998]
- inulin -> D-fructose (6% of the activity with fructooligosaccharides); Bifidobacterium longum subsp. infantis [Warchol 2002]
- isoamyl alcohol + H2O -> ?; Saccharomyces cerevisiae [Mirzarakhmetova 2006]
- levan + H2O -> ?; Trametes sanguinea, Thermotoga maritima, Thermotoga maritima MSB8 / DSM 3109 / ATCC 43589 [Quiroga 1995, Liebl 1998]
- levan + H2O -> D-fructose + ?; Lacticaseibacillus paracasei [Martel 2010]
- levan + H2O -> D-fructose + ? (low activity); Bifidobacterium animalis subsp. lactis [Janer 2004]
- melizitose + H2O -> ? (4.5% of the activity with sucrose); Pisum sativum [Kim 2011]
- melizitose + H2O -> ? (8.1% of the activity with sucrose); Nicotiana tabacum, Nicotiana tabacum L. c.v. BY-2 [Nakamura 1988]
- melizitose + H2O -> ? (acid invertase, 4.6% of the activity with sucrose, alkaline invertase, 3.1% of the activity with sucrose); Pisum sativum [Kim 2010]
- melizitose + H2O -> ? (no activity with melizitose); Lilium auratum, Neurospora sitophila [Singh 1984, Dixon 1974]
- methyl-beta-D-fructofuranoside + H2O -> ?; Saccharomyces cerevisiae [Goldstein 1975]
- neokestose + H2O -> ?; Bifidobacterium adolescentis, Bifidobacterium adolescentis G1 [Omori 2010]
- nystose + H2O -> ?; Aspergillus japonicus, Aspergillus japonicus TIT-KJ1, Schwanniomyces occidentalis, Aspergillus japonicus JN19, Saccharomyces cerevisiae [Duan 1993, Alvaro-Benito 2007, Wang 2006, Sainz-Polo 2013]
- nystose + H2O -> D-fructose + ?; Aspergillus niger, Bifidobacterium adolescentis, Bifidobacterium adolescentis G1, Lacticaseibacillus paracasei, uncultured bacterium [Goosen 2007, Omori 2010, Martel 2010, Du 2010]
- nystose + H2O -> D-fructose + D-glucose; Schwanniomyces occidentalis [Alvaro-Benito 2010]
- nystose + H2O -> D-fructose + D-glucose + sucrose; uncultured bacterium [Du 2013]
- raffinose + H2O -> alpha-D-galactosyl-1,6-alpha-D-glucose + D-fructose; Thermotoga maritima [Alberto 2006]

Enzyme: EC 3.2.1.26: beta-fructofuranosidase.

References:
[Duan 1993] Duan, K.J.; Sheu, D.C.; Chen, J.S. Purification and characterization of beta-fructofuranosidase from Aspergillus japonicus TIT-KJ1 (1993), Biosci. Biotechnol. Biochem., 57, 1811-1815.
[Ishimoto 1997] Ishimoto, M.; Nakamura, A. Purification and properties of beta-fructofuranosidase from Clostridium perfringens (1997), Biosci. Biotechnol. Biochem., 61, 599-603.
[Goldstein 1975] Goldstein, A.; Lampen, J.O. beta-D-Fructofuranoside fructohydrolase from yeast (1975), Methods Enzymol., 42C, 504-511.
[Lopez 1988] Lopez, M.E.; Vattuone, M.A.; Sampietro, A.R. Partial purification and properties of invertase from Carica papaya fruits (1988), Phytochemistry, 27, 3077-3081.
[Hirayama 1989] Hirayama, M.; Sumi, N.; Hidaka, H. Purification and properties of a fructooligosacharide-producing beta-fructofuranosidase from Aspergillus niger ATCC 20611 (1989), Agric. Biol. Chem., 53, 667-673.
[Masuda 1987] Masuda, H.; Takahashi, T.; Sugawara, S. The occurence and properties of alkaline invertase in mature roots of sugar beets (1987), Agric. Biol. Chem., 51, 2309-2314.
[Singh 1984] Singh, M.B.; Knox, R.B. Invertases of lilium pollen. Characterization and activity during in vitro germination (1984), Plant Physiol., 74, 510-515.
[Ferreira 1991] Ferreira, M.S.S.; de Andrade, A.V.M.; Kennedy, J.F. Properties of a thermostable nonspecific fructofuranosidase produced by Cladosporium cladosporioides cells for hydrolysis of Jerusalem artichoke extract (1991), Appl. Biochem. Biotechnol., 31, 1-9.
[Sato 1976] Sato, M.; Kaji, A. An acid- and heat-stable beta-fructofuranosidase from Corticium rolfsii (1976), Agric. Biol. Chem., 40, 2107-2108.
[Dixon 1974] Dixon, M.M.; Fogarty, W.M. Production and some properties of an extracellular invertase from Neurospora sitophila (1974), Biochem. Soc. Trans., 2, 1339-1341.
[Nakamura 1988] Nakamura, M.; Hagimori, M.; Matsumoto, T. Purification and characterization of acid invertase from cultured tobacco cells (1988), Agric. Biol. Chem., 52, 3157-3158.
[Quiroga 1995] Quiroga, E.N.; Vattuone, M.A.; Sampietro, A.R. Purification and characterization of the invertase from Pycnoporus sanguineus (1995), Biochim. Biophys. Acta, 1251, 75-80.
[Liebl 1998] Liebl, W.; Brem, D.; Gotschlich, A. Analysis of the gene for beta-fructosidase (invertase, inulinase) of the hyperthermophilic bacterium Thermotoga maritima, and characterization of the enzyme expressed in Escherichia coli (1998), Appl. Microbiol. Biotechnol., 50, 55-64.
[Obenland 1993] Obenland, D.M.; Simmen, U.; Boller, T.; Wiemken, A. Purification and characterization of three soluble invertases from barley (Hordeum vulgare L.) leaves (1993), Plant Physiol., 101, 1331-1339.
[Miller 1994] Miller, W.B.; Ranwala, A.P. Characterization and localization of three soluble invertase forms from Lilium longiflorum flower buds (1994), Physiol. Plant., 92, 247-253.
[Nadkarni 1993] Nadkarni, M.A.; Pandey, V.N.; Pradhan, D.S. An invertase with unusual properties secreted by sucrose-grown cells of Corynebacterium murisepticum (1993), Indian J. Biochem. Biophys., 30, 156-159.
[Belcarz 2002a] Belcarz, A.; Ginalska, G.; Lobarzewski, J.; Penel, C. The novel non-glycosylated invertase from Candida utilis (the properties and the conditions of production and purification) (2002), Biochim. Biophys. Acta, 1594, 40-53.
[Ait-Abdelkader 2000] Ait-Abdelkader, N.; De Caro, A.; Guzzo, J.; Michel, G.P.F.; Baratti, J.C. The intracellular sucrase (SacA) of Zymomonas mobilis is not involved in sucrose assimilation (2000), Biotechnol. Lett., 22, 461-467.
[Westphal 2003] Westphal, S.; Kolarich, D.; Foetisch, K.; Lauer, I.; Altmann, F.; Conti, A.; Crespo, J.F.; Rodriguez, J.; Enrique, E.; Vieths, S.; Scheurer, S. Molecular characterization and allergenic activity of Lyc e 2 (beta-fructofuranosidase), a glycosylated allergen of tomato (2003), Eur. J. Biochem., 270, 1327-1337.
[Ghosh 2001] Ghosh, K.; Dhar, A.; Samanta, T.B. Purification and characterization of an invertase produced by Aspergillus ochraceus TS (2001), Indian J. Biochem. Biophys., 38, 180-185.
[Warchol 2002] Warchol, M.; Perrin, S.; Grill, J.P.; Schneider, F. Characterization of a purified beta-fructofuranosidase from Bifidobacterium infantis ATCC 15697 (2002), Lett. Appl. Microbiol., 35, 462-467.
[Rubio 2002] Rubio, M.C.; Runco, R.; Navarro, A.R. Invertase from a strain of Rhodotorula glutinis (2002), Phytochemistry, 61, 605-609.
[Hashizume 2003] Hashizume, H.; Tanase, K.; Shiratake, K.; Mori, H.; Yamaki, S. Purification and characterization of two soluble acid invertase isozymes from Japanese pear fruit (2003), Phytochemistry, 63, 125-129.
[Yun 2002] Yun, H.S.; Yoon, I.S.; Kang, B.G. Rapid repression of vacuolar invertase in mungbean hypocotyl segments and regulation by sucrose, auxin and light (2002), Plant Growth Regul., 38, 181-189.
[Alberto 2006] Alberto, F.; Jordi, E.; Henrissat, B.; Czjzek, M. Crystal structure of inactivated Thermotoga maritima invertase in complex with the trisaccharide substrate raffinose (2006), Biochem. J., 395, 457-462.
[Rausch 2004] Rausch, T.; Greiner, S. Plant protein inhibitors of invertases (2004), Biochim. Biophys. Acta, 1696, 253-261.
[Kig 2005] Kig, C.; Turkel, S.; Temizkan, G. Isolation and characterization of glucose derepressed invertase mutants from Schizosaccharomyces pombe (2005), Biosci. Biotechnol. Biochem., 69, 2475-2478.
[Win 2004] Win, T.T.; Isono, N.; Kusnadi, Y.; Watanabe, K.; Obae, K.; Ito, H.; Matsui, H. Enzymatic synthesis of two novel non-reducing oligosaccharides using transfructosylation activity with beta-fructofuranosidase from Arthrobacter globiformis (2004), Biotechnol. Lett., 26, 499-503.
[Abdou 2004] Abdou, H.M. Purification and properties of invertase from Portulaca oleracea plant (2004), Egypt. J. Biotechnol., 16, 317-330.
[Liu 2006] Liu, C.; Huang, L.; Chang, C.; Sung, H. Purification and characterization of soluble invertases from suspension-cultured bamboo (Bambusa edulis) cells (2006), Food Chem., 96, 621-631.
[Benkeblia 2004] Benkeblia, N.; Onodera, S.; Yoshihira, T.; Kosaka, S.; Shiomi, N. Effect of temperature on soluble invertase activity, and glucose, fructose and sucrose status of onion bulbs (Allium cepa) in store (2004), Int. J. Food Sci. Nutr., 55, 325-331.
[Wang 2005] Wang, L.T.; Wang, A.Y.; Hsieh, C.W.; Chen, C.Y.; Sung, H.Y. Vacuolar invertases in sweet potato: molecular cloning, characterization, and analysis of gene expression (2005), J. Agric. Food Chem., 53, 3672-3678.
[Alberto 2004] Alberto, F.; Bignon, C.; Sulzenbacher, G.; Henrissat, B.; Czjzek, M. The three-dimensional structure of invertase (beta-fructosidase) from Thermotoga maritima reveals a bimodular arrangement and an evolutionary relationship between retaining and inverting glycosidases (2004), J. Biol. Chem., 279, 18903-18910.
[Fotopoulos 2005] Fotopoulos, V. Plant invertases: structure, function and regulation of a diverse enzyme family (2005), J. Biol. Res., 4, 127-137.
[Pan 2005a] Pan, Q.; Zou, K.; Peng, C.; Wang, X.; Zhang, D. Purification, biochemical and immunological characterization of acid invertases from apple fruit (2005), J. Integr. Plant Biol., 47, 50-59.
[Pan 2005b] Pan, Q.; Li, M.; Peng, C.; Zhang, N.; Zou, X.; Zou, K.; Wang, X.; Yu, X.; Wang, X.; Zhang, D. Abscisic acid activates acid invertases in developing grape berry (2005), Physiol. Plant., 125, 157-170.
[von Schweinichen 2005] von Schweinichen, C.; Buettner, M. Expression of a plant cell wall invertase in roots of Arabidopsis leads to early flowering and an increase in whole plant biomass (2005), Plant Biol., 7, 469-475.
[Ji 2005] Ji, X.M.; Raveendran, M.; Oane, R.; Ismail, A.; Lafitte, R.; Bruskiewich, R.; Cheng, S.H.; Bennett, J. Tissue-specific expression and drought responsiveness of cell-wall invertase genes of rice at flowering (2005), Plant Mol. Biol., 59, 945-964.
[Trouverie 2004] Trouverie, J.; Chateau-Joubert, S.; Thevenot, C.; Jacquemot, M.P.; Prioul, J.L. Regulation of vacuolar invertase by abscisic acid or glucose in leaves and roots from maize plantlets (2004), Planta, 219, 894-905.
[Janer 2004] Janer, C.; Rohr, L.M.; Pelaez, C.; Laloi, M.; Cleusix, V.; Requena, T.; Meile, L. Hydrolysis of oligofructoses by the recombinant beta-fructofuranosidase from Bifidobacterium lactis (2004), Syst. Appl. Microbiol., 27, 279-285.
[Roitsch 2004] Roitsch, T.; Gonzalez, M.C. Function and regulation of plant invertases: sweet sensations (2004), Trends Plant Sci., 9, 606-613.
[Rajoka 2005] Rajoka, M.I.; Yasmeen, A. Improved productivity of beta-fructofuranosidase by a derepressed mutant of Aspergillus niger from conventional and non-conventional substrates (2005), World J. Microbiol. Biotechnol., 21, 471-478.
[Mirzarakhmetova 2006] Mirzarakhmetova, D.T.; Rakhimov, M.M.; Abdurazakova, S.K.; Akhmedova, Z.R. Enzymatic conversion of invertase substrates in a water-organic medium (2006), Appl. Biochem. Microbiol., 42, 150-155.
[Guimaraes 2007] Guimaraes, L.H.; Terenzi, H.F.; Polizeli, M.d.; Jorge, J.A. Production and characterization of a thermostable extracellular beta-D-fructofuranosidase produced by Aspergillus ochraceus with agroindustrial residues as carbon sources (2007), Enzyme Microb. Technol., 42, 52-57.
[Goosen 2007] Goosen, C.; Yuan, X.L.; van Munster, J.M.; Ram, A.F.; van der Maarel, M.J.; Dijkhuizen, L. Molecular and biochemical characterization of a novel intracellular invertase from Aspergillus niger with transfructosylating activity (2007), Eukaryot. Cell, 6, 674-681.
[Jacobson 2007] Jacobson, R.L.; Studentsky, L.; Schlein, Y. Glycolytic and chitinolytic activities of Phlebotomus papatasi (Diptera: Psychodidae) from diverse ecological habitats (2007), Folia Parasitol., 54, 301-309.
[Yoshikawa 2007] Yoshikawa, J.; Amachi, S.; Shinoyama, H.; Fujii, T. Purification and some properties of beta-fructofuranosidase I formed by Aureobasidium pullulans DSM 2404 (2007), J. Biosci. Bioeng., 103, 491-493.
[Alvaro-Benito 2007] Alvaro-Benito, M.; de Abreu, M.; Fernandez-Arrojo, L.; Plou, F.J.; Jimenez-Barbero, J.; Ballesteros, A.; Polaina, J.; Fernandez-Lobato, M. Characterization of a beta-fructofuranosidase from Schwanniomyces occidentalis with transfructosylating activity yielding the prebiotic 6-kestose (2007), J. Biotechnol., 132, 75-81.
[Wang 2006] Wang, L.; Zhou, H. ISOLATION AND IDENTIFICATION OF A NOVEL ASPERGILLUS JAPONICUS JN19 PRODUCING ?-FRUCTOFURANOSIDASE AND CHARACTERIZATION OF THE ENZYME (2006), J. Food Biochem., 30, 641-658.
[Linde 2009] Linde, D.; Macias, I.; Fernandez-Arrojo, L.; Plou, F.J.; Jimenez, A.; Fernandez-Lobato, M. Molecular and biochemical characterization of a beta-fructofuranosidase from Xanthophyllomyces dendrorhous (2009), Appl. Environ. Microbiol., 75, 1065-1073.
[Reca 2008] Reca, I.B.; Brutus, A.; DAvino, R.; Villard, C.; Bellincampi, D.; Giardina, T. Molecular cloning, expression and characterization of a novel apoplastic invertase inhibitor from tomato (Solanum lycopersicum) and its use to purify a vacuolar invertase (2008), Biochimie, 90, 1611-1623.
[Sayago 2008] Sayago, J.E.; Ordonez, R.M.; Isla, M.I. Acid invertase localization in leaves of the fern Pteris deflexa link (2008), Eur. J. Histochem., 52, 255-262.
[Chaouachi 2008] Chaouachi, M.; El Malki, R.; Berard, A.; Romaniuk, M.; Laval, V.; Brunel, D.; Bertheau, Y. Development of a real-time PCR method for the differential detection and quantification of four solanaceae in GMO analysis: potato (Solanum tuberosum), tomato (Solanum lycopersicum), eggplant (Solanum melongena), and pepper (Capsicum annuum) (2008), J. Agric. Food Chem., 56, 1818-1828.
[Vallejo-Becerra 2008] Vallejo-Becerra, V.; Vasquez-Bahena, J.M.; Santiago-Hernandez, J.A.; Hidalgo-Lara, M.E. Immobilization of the recombinant invertase INVB from Zymomonas mobilis on Nylon-6 (2008), J. Ind. Microbiol. Biotechnol., 35, 1289-1295.
[Wang 2008] Wang, Y.Q.; Wei, X.L.; Xu, H.L.; Chai, C.L.; Meng, K.; Zhai, H.L.; Sun, A.J.; Peng, Y.G.; Wu, B.; Xiao, G.F.; Zhu, Z. Cell-wall invertases from rice are differentially expressed in Caryopsis during the grain filling stage (2008), J. Integr. Plant Biol., 50, 466-474.
[Kocal 2008] Kocal, N.; Sonnewald, U.; Sonnewald, S. Cell wall-bound invertase limits sucrose export and is involved in symptom development and inhibition of photosynthesis during compatible interaction between tomato and Xanthomonas campestris pv vesicatoria (2008), Plant Physiol., 148, 1523-1536.
[Jia 2008] Jia, L.; Zhang, B.; Mao, C.; Li, J.; Wu, Y.; Wu, P.; Wu, Z. OsCYT-INV1 for alkaline/neutral invertase is involved in root cell development and reproductivity in rice (Oryza sativa L.) (2008), Planta, 228, 51-59.
[Szarka 2008] Szarka, A.; Horemans, N.; Passarella, S.; Tarcsay, A.; Orsi, F.; Salgo, A.; Banhegyi, G. Demonstration of an intramitochondrial invertase activity and the corresponding sugar transporters of the inner mitochondrial membrane in Jerusalem artichoke (Helianthus tuberosus L.) tubers (2008), Planta, 228, 765-775.
[Gangadhara 2008] Gangadhara, A.R.; Ramesh Kumar, P.; Prakash, V. Influence of polyols on the stability and kinetic parameters of invertase from Candida utilis: correlation with the conformational stability and activity (2008), Protein J., 27, 440-449.
[Omori 2010] Omori, T.; Ueno, K.; Muramatsu, K.; Kikuchi, M.; Onodera, S.; Shiomi, N. Characterization of recombinant beta-fructofuranosidase from Bifidobacterium adolescentis G1 (2010), Chem. Cent. J., 4, 09.
[Dipasquale 2009] Dipasquale, L.; Gambacorta, A.; Siciliano, R.A.; Mazzeo, M.F.; Lama, L. Purification and biochemical characterization of a native invertase from the hydrogen-producing Thermotoga neapolitana (DSM 4359) (2009), Extremophiles, 13, 345-354.
[Alvaro-Benito 2010] Alvaro-Benito, M.; Polo, A.; Gonzalez, B.; Fernandez-Lobato, M.; Sanz-Aparicio, J. Structural and kinetic analysis of Schwanniomyces occidentalis invertase reveals a new oligomerization pattern and the role of its supplementary domain in substrate binding (2010), J. Biol. Chem., 285, 13930-13941.
[Martel 2010] Martel, C.M.; Warrilow, A.G.; Jackson, C.J.; Mullins, J.G.; Togawa, R.C.; Parker, J.E.; Morris, M.S.; Donnison, I.S.; Kelly, D.E.; Kelly, S.L. Expression, purification and use of the soluble domain of Lactobacillus paracasei beta-fructosidase to optimise production of bioethanol from grass fructans (2010), Biores. Technol., 101, 4395-4402.
[Kim 2011] Kim, D.; Lee, G.; Chang, M.; Park, J.; Chung, Y.; Lee, S.; Lee, T.K. Purification and biochemical characterization of insoluble acid invertase (INAC-INV) from pea seedlings (2011), J. Agric. Food Chem., 59, 11228-11233.
[Kim 2010] Kim, D.; Park, S.Y.; Chung, Y.; Park, J.; Lee, S.; Lee, T.K. Biochemical characterization of soluble acid and alkaline invertases from shoots of etiolated pea seedlings (2010), J. Integr. Plant Biol., 52, 536-548.
[Du 2010] Du, L.; Pang, H.; Hu, Y.; Wei, Y.; Huang, R. Expression and characterization in E. coli of a neutral invertase from a metagenomic library (2010), World J. Microbiol. Biotechnol., 26, 419-428.
[Wang 2013a] Wang, S.A.; Li, F.L. Invertase SUC2 Is the key hydrolase for inulin degradation in Saccharomyces cerevisiae (2013), Appl. Environ. Microbiol., 79, 403-406.
[Sainz-Polo 2013] Sainz-Polo, M.A.; Ramirez-Escudero, M.; Lafraya, A.; Gonzalez, B.; Marin-Navarro, J.; Polaina, J.; Sanz-Aparicio, J. Three-dimensional structure of Saccharomyces invertase: role of a non-catalytic domain in oligomerization and substrate specificity (2013), J. Biol. Chem., 288, 9755-9766.
[Millan-Canongo 2014] Millan-Canongo, C.; Orona-Tamayo, D.; Heil, M. Phloem sugar flux and jasmonic acid-responsive cell wall invertase control extrafloral nectar secretion in Ricinus communis (2014), J. Chem. Ecol., 40, 760-769.
[Li 2012] Li, Z.; Palmer, W.; Martin, A.; Wang, R.; Rainsford, F.; Jin, Y.; Patrick, J.; Yang, Y.; Ruan, Y. High invertase activity in tomato reproductive organs correlates with enhanced sucrose import into, and heat tolerance of, young fruit (2012), J. Exp. Bot., 63, 1155-1166.
[Aguiar 2014] Aguiar, T.Q.; Dinis, C.; Magalhaes, F.; Oliveira, C.; Wiebe, M.G.; Penttilae, M.; Domingues, L. Molecular and functional characterization of an invertase secreted by Ashbya gossypii (2014), Mol. Biotechnol., 56, 524-534.
[McKenzie 2013] McKenzie, M.J.; Chen, R.K.; Harris, J.C.; Ashworth, M.J.; Brummell, D.A. Post-translational regulation of acid invertase activity by vacuolar invertase inhibitor affects resistance to cold-induced sweetening of potato tubers (2013), Plant Cell Environ., 36, 176-185.
[Wang 2012] Wang, L.; Ruan, Y.L. New insights into roles of cell wall invertase in early seed development revealed by comprehensive spatial and temporal expression patterns of GhCWIN1 in cotton (2012), Plant Physiol., 160, 777-787.
[Du 2013] Du, L.; Pang, H.; Wang, Z.; Lu, J.; Wei, Y.; Huang, R. Characterization of an invertase with pH tolerance and truncation of its N-terminal to shift optimum activity toward neutral pH (2013), PLoS ONE, 8, e62306.
[Liao 2013] Liao, X.; Fang, W.; Lin, L.; Lu, H.L.; St Leger, R.J. Metarhizium robertsii produces an extracellular invertase (MrINV) that plays a pivotal role in rhizospheric interactions and root colonization (2013), PLoS ONE, 8, e78118.
[Giraldo 2014] Giraldo, M.A.; Goncalves, H.B.; Furriel, R.d.o.s..P.; Jorge, J.A.; Guimaraes, L.H. Characterization of the co-purified invertase and beta-glucosidase of a multifunctional extract from Aspergillus terreus (2014), World J. Microbiol. Biotechnol., 30, 1501-1510.
[Belaz 2015] Belaz, S.; Rattier, T.; Lafite, P.; Moreau, P.; Routier, F.H.; Robert-Gangneux, F.; Gangneux, J.P.; Daniellou, R. Identification, biochemical characterization, and in-vivo expression of the intracellular invertase BfrA from the pathogenic parasite Leishmania major (2015), Carbohydr. Res., 415, 31-38 .
[Sun 2016] Sun, Z.; Du, Y.; Yang, F.; Wang, X.; Wang, Y.; Li, H.; Li, R.; Tang, W.; Li, X. Identification of an active-site residue in invertase SUC2 by mass spectrometry-based proteomics and site-directed mutagenesis (2016), Int. J. Mass Spectrom., 409, 9-15 .
[Lincoln 2017] Lincoln, L.; More, S.S. Bacterial invertases Occurrence, production, biochemical characterization, and significance of transfructosylation (2017), J. Basic Microbiol., 57, 803-813 .
[Xie 2016] Xie, J.; Cai, K.; Hu, H.X.; Jiang, Y.L.; Yang, F.; Hu, P.F.; Cao, D.D.; Li, W.F.; Chen, Y.; Zhou, C.Z. Structural analysis of the catalytic mechanism and substrate specificity of Anabaena akaline invertase InvA reveals a novel glucosidase (2016), J. Biol. Chem., 291, 25667-25677 .
[de Almeida 2018a] de Almeida, M.; Guimaraes, V.; Falkoski, D.; de Camargo, B.; Fontes-Santana, G.; Maitan-Alfenas, G.; de Rezende, S. Purification and characterization of an invertase and a transfructosylase from Aspergillus terreus (2018), J. Food Biochem., 42, e12551.
[Xu 2015] Xu, Z.; Liu, C.; Cai, S.; Zhang, L.; Xiong, Z. Heterologous expression and comparative characterization of vacuolar invertases from Cu-tolerant and non-tolerant populations of Elsholtzia haichowensis (2015), Plant Cell Rep., 34, 1781-1790 .
[de Almeida 2018b] de Almeida, M.; Guimaraes, V.; Falkoski, D.; de Camargo, B.; Fontes-Santana, G.; Maitan-Alfenas, G.; de Rezende, S. Purification and characterization of an invertase and a transfructosylase from Aspergillus terreus (2018), J. Food Biochem., 42, e12551 .